IDBG-51080: innate immunity interactions
Curated in InnateDB. Organism: Homo sapiens.

Complex of 10 interactors (physical association). anti tag coimmunoprecipitation, epithelial cell, cervical cancer cell line, PMID 18671972